MNXR178127: CHERTAPM-RXN.c

Reaction: S-adenosyl-L-homocysteine (MNXM1102167) + TAP-GLUME (MNXM683405) = S-adenosyl-L-methionine (MNXM1363767) + TAP-GLU (MNXM683404)
Not balanced or not checked.
EC numbers: 2.1.1.-

The same reaction in each source database:
- ModelSEED rxn27759 (CHERTAPM-RXN.c): S-Adenosyl-L-methionine + TAP-GLU = S-Adenosyl-homocysteine + TAP-GLUME
